TORC2 controls endocytosis through plasma membrane tension
Organism: Saccharomyces cerevisiae S288C
Type: Gene Ontology causal activity model

Activities:
1. activity of CPX-1717 [mutant phenotype: PMID 31123183]
   occurs in: plasma membrane [PMID 31123183]
   part of: regulation of endocytosis [PMID 31123183]

Gene products: CPX-1717